Glycan: (Fruf)3 (LAra)1
KEGG glycan G08044

Properties:
* Mass: 636.6
* Composition: (Fruf)3 (LAra)1

Cross-references:
* CCSD
* GlyTouCan: G53962KI
* JCGGDB: JCGG-STR001942
